alpha-D-Glu-(1->3)-[alpha-D-Glu-(1->6)]3-alpha-D,D-Hep-(1->3)-beta-L-Fuc-(1->3)-alpha-D-GlcNAc-diphospho-ditrans,octacis-undecaprenol (cpd47388) in ModelSEED biochemistry

formula C100H165NO42P2, charge -2, mass 2115.332; SMILES CC(=O)N[C@H]1[C@@H](OP(=O)([O-])OP(=O)([O-])OC/C=C(/C)CC/C=C(/C)CC/C=C(/C)CC/C=C(/C)CC/C=C(/C)CC/C=C(/C)CC/C=C(/C)CC/C=C(/C)CC/C=C(\C)CC/C=C(\C)CCC=C(C)C)O[C@H](CO)[C@@H](O)[C@@H]1O[C@H]1O[C@@H](C)[C@@H](O)[C@@H](O[C@H]2O[C@H]([C@@H](CO)O[C@H]3O[C@H](CO[C@H]4O[C@H](CO[C@H]5O[C@H](CO)[C@@H](O)[C@H](O[C@H]6O[C@H](CO)[C@@H](O)[C@H](O)[C@H]6O)[C@H]5O)[C@@H](O)[C@H](O)[C@H]4O)[C@@H](O)[C@H](O)[C@H]3O)[C@@H](O)[C@H](O)[C@@H]2O)[C@@H]1O; InChIKey VLXBKAVNXAYIFK-NNXCNTITSA-L

MetaCyc CPD2DNV-28

Formed in:
- UDP-glucose + [alpha-D-Glu-(1->6)]3-alpha-D,D-Hep-(1->3)-beta-L-Fuc-(1->3)-alpha-D-GlcNAc-diphospho-ditrans,octacis-undecaprenol <=> UDP + H+ + alpha-D-Glu-(1->3)-[alpha-D-Glu-(1->6)]3-alpha-D,D-Hep-(1->3)-beta-L-Fuc-(1->3)-alpha-D-GlcNAc-diphospho-ditrans,octacis-undecaprenol (rxn60459)
Consumed in:
- ADP-D-glycero-D-manno-heptose + alpha-D-Glu-(1->3)-[alpha-D-Glu-(1->6)]3-alpha-D,D-Hep-(1->3)-beta-L-Fuc-(1->3)-alpha-D-GlcNAc-diphospho-ditrans,octacis-undecaprenol <=> ADP + H+ + alpha-D,D-Hep-(1->3)-alpha-D-Glu-(1->3)-[alpha-D-Glu-(1->6)]3-alpha-D,D-Hep-(1->3)-beta-L-Fuc-(1->3)-alpha-D-GlcNAc-diphospho-ditrans,octacis-undecaprenol (rxn57897)